Receptor: AT4G20390
Organism: Arabidopsis thaliana

Ligands in cell-cell communication lists:
AT2G23540: listed by PlantPhoneDB; from STRING
PAP3 (Purple acid phosphatase 3): listed by PlantPhoneDB; from IntAct